Unraveling the Role of the Apical Papilla During Dental Root Maturation
Unraveling the Role of the Apical Papilla During Dental Root Maturation. Ronald B. Driesen, et al. Front Cell Dev Biol. 2021;9:665600. PMC8134663, F2

Overview of signaling pathways regulating the stemness of SCAP and promoting dental root development via extrinsic signals of HERS. bFGF maintains the stemness of SCAP via activation of FGFR1 and 2 promoting expression of stemness factors oct4, Sox2, and Nanog, inhibits mineralization through interaction with Osx, Osteocalcin, and ALP and promotes cell proliferation. HERS stimulates dental root maturation by secretion of Wnt3a and Wnt4 interacting with the Frizzled and LRP5/6 receptors. Activation of Wnt signaling acts via binding and phosphorylation of DVL, phosphorylation of LRP5/6 and de-activation of the Axin, APC, GSK-3β, and CK-1 complex leading to inhibition of β-catenin degradation. Consequently, β-catenin interacts with Runx2 activating the Nfic pathway. Nfic triggers odontoblast differentiation and dentin formation by acting with Klf4 and promoting DMP-1 and DSPP expression. Secondly, Nfic induces mineralization by upregulating Osteocalcin, ALP and collagen type I and through interaction with Osx which promotes ALP production and DSPP expression. Alternatively, HERS activates Nfic signaling independent of Runx2 via secretion of SHH. Wnt and hedgehog signaling pathways are, respectively, antagonized by Runx2-driven secretion of NOTUM and Nfic-promoted expression of Hhip which promotes stem cell proliferation. Activators of signaling pathways are shown in black lines (full and dotted) whereas inhibition is depicted in red. This image was created using Servier Medical Art, licensed under a Creative Common Attribution 3.0 Generic License, available online at https://smart.servier.com/.

Candidate Homo sapiens genes, from OCR of the figure and alias matching: FGFR1, FGFR2, SOX2, NANOG, SHH, HHIP, NFIC, DSPP, RUNX2, WNT3A, WNT4, NOTUM, LRP6, LRP5, CTNNB1, APC
